SASS6 (spindle assembly 6 homolog (C. elegans))
Signalling relations curated in SPIKE. Organism: Homo sapiens.

Interacts with: CEP250 [PMID 15665853]; CETN3 [PMID 15665853]